Pathway: lipid IV(A) biosynthesis
Organism: Cupriavidus pinatubonensis (strain JMP 134 / LMG 1197) (Cupriavidus necator (strain JMP 134))

Class: Glycolipid biosynthesis

Sub-pathway: lipid IV(A) from (3R)-3-hydroxytetradecanoyl-[acyl-carrier-protein] and UDP-N-acetyl-alpha-D-glucosamine
Step 1 of 6: Acyl-[acyl-carrier-protein]--UDP-N-acetylglucosamine O-acyltransferase, gene lpxA (Reut_A1869), UniProt Q470E9, EC 2.3.1.129
  a (3R)-hydroxyacyl-[ACP] + UDP-N-acetyl-alpha-D-glucosamine = a UDP-3-O-[(3R)-3-hydroxyacyl]-N-acetyl-alpha-D-glucosamine + holo-[ACP] [RHEA:67812]
  Location: Cytoplasm
  Function: Involved in the biosynthesis of lipid A, a phosphorylated glycolipid that anchors the lipopolysaccharide to the outer membrane of the cell.
  Evidence for the pathway: by sequence model
Step 2 of 6: UDP-3-O-acyl-N-acetylglucosamine deacetylase, gene lpxC (Reut_A2972), UniProt Q46X01, EC 3.5.1.108
  a UDP-3-O-[(3R)-3-hydroxyacyl]-N-acetyl-alpha-D-glucosamine + H2O = a UDP-3-O-[(3R)-3-hydroxyacyl]-alpha-D-glucosamine + acetate [RHEA:67816]
  Cofactors: Zn(2+)
  Function: Catalyzes the hydrolysis of UDP-3-O-myristoyl-N-acetylglucosamine to form UDP-3-O-myristoylglucosamine and acetate, the committed step in lipid A biosynthesis.
  Evidence for the pathway: by sequence model
Step 6 of 6: Tetraacyldisaccharide 4'-kinase, gene lpxK (Reut_A0593), UniProt Q475F8, EC 2.7.1.130
  a lipid A disaccharide + ATP = a lipid IVA + ADP + H(+) [RHEA:67840]
  Function: Transfers the gamma-phosphate of ATP to the 4'-position of a tetraacyldisaccharide 1-phosphate intermediate (termed DS-1-P) to form tetraacyldisaccharide 1,4'-bis-phosphate (lipid IVA).
  Evidence for the pathway: by sequence model
